multiforisin H biosynthetic gene cluster (FunBGCs FBGC00678)

Organism: Hypomontagnella monticulosa MUCL 54604
Core enzymes: HR-PKS, HR-PKS

Genes, in cluster order
- mfnPKS2 (Hypmon__000051; Hypmon_:cds.g51.t1): polyketide synthase MfnPKS2
- mfnL3 (Hypmon__000052; Hypmon_:cds.g52.t1): acetyltransferase MfnL3
- mfnL2 (Hypmon__000053; Hypmon_:cds.g53.t1): cytochrome P450 monooxygenase MfnL2
- mfnL1 (Hypmon__000054; Hypmon_:cds.g54.t1): methyltransferase MfnL1
- mfnPKS1 (Hypmon__000055; Hypmon_:cds.g55.t1): polyketide synthase MfnPKS1
- mfnR1 (Hypmon__000056; Hypmon_:cds.g56.t1): transcription factor MfnR1
- mfnR2 (Hypmon__000057; Hypmon_:cds.g57.t1): FAD-linked oxidoreductase MfnR2
- mfnR3 (Hypmon__000058; Hypmon_:cds.g58.t1): cytochrome P450 monooxygenase MfnR3
- mfnR4 (Hypmon__000059; Hypmon_:cds.g59.t1): short-chain dehydrogenase/reductase MfnR4

References: PMID 37886844, doi:10.1039/d3cc04758j